titanium dioxide (part 11 of 13)
Mus musculus, Comparative Toxicogenomics Database, MeSH C009495

- [titanium dioxide co-treated with Azoxymethane co-treated with Dextran Sulfate] results in decreased expression of PTGS2 mRNA (PMID 29950665)
- [titanium dioxide co-treated with Azoxymethane co-treated with Dextran Sulfate] results in decreased expression of PTH1R mRNA (PMID 29950665)
- [titanium dioxide co-treated with Azoxymethane co-treated with Dextran Sulfate] results in decreased expression of PTHLH mRNA (PMID 29950665)
- [titanium dioxide co-treated with Azoxymethane co-treated with Dextran Sulfate] results in increased expression of PTPRU mRNA (PMID 29950665)
- [titanium dioxide co-treated with Azoxymethane co-treated with Dextran Sulfate] results in decreased expression of PYY mRNA (PMID 29950665)
- [titanium dioxide co-treated with Azoxymethane co-treated with Dextran Sulfate] results in increased expression of RAB27B mRNA (PMID 29950665)
- Resveratrol inhibits the reaction [titanium dioxide results in increased expression of RAET1E mRNA] (PMID 31298478)
- [titanium dioxide co-treated with Azoxymethane co-treated with Dextran Sulfate] results in decreased expression of RAMP1 mRNA (PMID 29950665)
- [titanium dioxide co-treated with Azoxymethane co-treated with Dextran Sulfate] results in decreased expression of RAMP2 mRNA (PMID 29950665)
- [titanium dioxide co-treated with Azoxymethane co-treated with Dextran Sulfate] results in decreased expression of RAMP3 mRNA (PMID 29950665)
- [titanium dioxide co-treated with Azoxymethane co-treated with Dextran Sulfate] results in decreased expression of RAPGEF4 mRNA (PMID 29950665)
- [titanium dioxide co-treated with Azoxymethane co-treated with Dextran Sulfate] results in decreased expression of RARG mRNA (PMID 29950665)
- Resveratrol inhibits the reaction [titanium dioxide results in decreased expression of RARRES1 mRNA] (PMID 31298478)
- [titanium dioxide co-treated with Azoxymethane co-treated with Dextran Sulfate] results in decreased expression of RASGRP3 mRNA (PMID 29950665)
- Resveratrol promotes the reaction [titanium dioxide results in decreased expression of RBM33 mRNA] (PMID 31298478)
- [titanium dioxide co-treated with Azoxymethane co-treated with Dextran Sulfate] results in decreased expression of RENBP mRNA (PMID 29950665)
- [titanium dioxide co-treated with Azoxymethane co-treated with Dextran Sulfate] results in increased expression of RETSAT mRNA (PMID 29950665)
- [titanium dioxide co-treated with Azoxymethane co-treated with Dextran Sulfate] results in decreased expression of RGR mRNA (PMID 29950665)
- [titanium dioxide co-treated with Azoxymethane co-treated with Dextran Sulfate] results in decreased expression of RGS19 mRNA (PMID 29950665)
- [titanium dioxide co-treated with Azoxymethane co-treated with Dextran Sulfate] results in decreased expression of RGS7 mRNA (PMID 29950665)
- [titanium dioxide co-treated with Azoxymethane co-treated with Dextran Sulfate] results in increased expression of RHBG mRNA (PMID 29950665)
- [titanium dioxide co-treated with Azoxymethane co-treated with Dextran Sulfate] results in decreased expression of RHOJ mRNA (PMID 29950665)
- Resveratrol inhibits the reaction [titanium dioxide results in decreased expression of ROCK2 mRNA] (PMID 31298478)
- Resveratrol inhibits the reaction [titanium dioxide results in increased expression of RTN4 mRNA] (PMID 31298478)
- [titanium dioxide co-treated with Azoxymethane co-treated with Dextran Sulfate] results in decreased expression of RXFP1 mRNA (PMID 29950665)
- [titanium dioxide co-treated with Azoxymethane co-treated with Dextran Sulfate] results in decreased expression of RXFP4 mRNA (PMID 29950665)
- [titanium dioxide co-treated with Azoxymethane co-treated with Dextran Sulfate] results in increased expression of RXRA mRNA (PMID 29950665)
- [titanium dioxide co-treated with Azoxymethane co-treated with Dextran Sulfate] results in decreased expression of RYR1 mRNA (PMID 29950665)
- [titanium dioxide co-treated with Azoxymethane co-treated with Dextran Sulfate] results in increased expression of S100G mRNA (PMID 29950665)
- [titanium dioxide co-treated with Azoxymethane co-treated with Dextran Sulfate] results in decreased expression of S1PR2 mRNA (PMID 29950665)
- Resveratrol promotes the reaction [titanium dioxide results in increased expression of SAA1 mRNA] (PMID 31298478)
- [titanium dioxide co-treated with Azoxymethane co-treated with Dextran Sulfate] results in increased expression of SAA1 mRNA (PMID 29950665)
- Resveratrol inhibits the reaction [titanium dioxide results in increased expression of SAA2 mRNA] (PMID 31298478)
- [titanium dioxide co-treated with Azoxymethane co-treated with Dextran Sulfate] results in increased expression of SAA2 mRNA (PMID 29950665)
- Resveratrol inhibits the reaction [titanium dioxide results in decreased expression of SCAMP5 mRNA] (PMID 31298478)
- Resveratrol inhibits the reaction [titanium dioxide results in decreased expression of SCARA5 mRNA] (PMID 31298478)
- [titanium dioxide co-treated with Azoxymethane co-treated with Dextran Sulfate] results in decreased expression of SCGB1A1 mRNA (PMID 29950665)
- [titanium dioxide co-treated with Azoxymethane co-treated with Dextran Sulfate] results in increased expression of SCIN mRNA (PMID 29950665)
- [titanium dioxide co-treated with Azoxymethane co-treated with Dextran Sulfate] results in increased expression of SCNN1A mRNA (PMID 29950665)
- [titanium dioxide co-treated with Azoxymethane co-treated with Dextran Sulfate] results in increased expression of SCNN1B mRNA (PMID 29950665)
- [titanium dioxide co-treated with Azoxymethane co-treated with Dextran Sulfate] results in increased expression of SCT mRNA (PMID 29950665)
- [titanium dioxide co-treated with Azoxymethane co-treated with Dextran Sulfate] results in decreased expression of SDC3 mRNA (PMID 29950665)
- Resveratrol inhibits the reaction [titanium dioxide results in increased expression of SDF2L1 mRNA] (PMID 31298478)
- Resveratrol inhibits the reaction [titanium dioxide results in increased expression of SEL1L mRNA] (PMID 31298478)
- [titanium dioxide co-treated with Azoxymethane co-treated with Dextran Sulfate] results in decreased expression of SELP mRNA (PMID 29950665)
- Resveratrol inhibits the reaction [titanium dioxide results in decreased expression of SERPINA12 mRNA] (PMID 31298478)
- Resveratrol inhibits the reaction [titanium dioxide results in decreased expression of SERPINA1E mRNA] (PMID 31298478)
- Resveratrol inhibits the reaction [titanium dioxide results in decreased expression of SERPINA3C mRNA] (PMID 31298478)
- Resveratrol inhibits the reaction [titanium dioxide results in decreased expression of SERPINA3K mRNA] (PMID 31298478)
- [titanium dioxide co-treated with Azoxymethane co-treated with Dextran Sulfate] results in decreased expression of SERPINE1 mRNA (PMID 29950665)
- [titanium dioxide co-treated with Azoxymethane co-treated with Dextran Sulfate] results in decreased expression of SERPING1 mRNA (PMID 29950665)
- [titanium dioxide co-treated with Azoxymethane co-treated with Dextran Sulfate] results in increased expression of SGK2 mRNA (PMID 29950665)
- [titanium dioxide co-treated with Azoxymethane co-treated with Dextran Sulfate] results in increased expression of SH3GL2 mRNA (PMID 29950665)
- [titanium dioxide co-treated with Azoxymethane co-treated with Dextran Sulfate] results in decreased expression of SH3KBP1 mRNA (PMID 29950665)
- [titanium dioxide co-treated with Azoxymethane co-treated with Dextran Sulfate] results in decreased expression of SIPA1 mRNA (PMID 29950665)
- [titanium dioxide co-treated with Azoxymethane co-treated with Dextran Sulfate] results in increased expression of SLC10A2 mRNA (PMID 29950665)
- [titanium dioxide co-treated with Azoxymethane co-treated with Dextran Sulfate] results in decreased expression of SLC10A6 mRNA (PMID 29950665)
- [titanium dioxide co-treated with Azoxymethane co-treated with Dextran Sulfate] results in decreased expression of SLC11A1 mRNA (PMID 29950665)
- [titanium dioxide co-treated with Azoxymethane co-treated with Dextran Sulfate] results in decreased expression of SLC12A4 mRNA (PMID 29950665)
- [titanium dioxide co-treated with Azoxymethane co-treated with Dextran Sulfate] results in increased expression of SLC12A7 mRNA (PMID 29950665)
- [titanium dioxide co-treated with Azoxymethane co-treated with Dextran Sulfate] results in increased expression of SLC13A1 mRNA (PMID 29950665)
- [titanium dioxide co-treated with Azoxymethane co-treated with Dextran Sulfate] results in increased expression of SLC13A2 mRNA (PMID 29950665)
- [titanium dioxide co-treated with Azoxymethane co-treated with Dextran Sulfate] results in increased expression of SLC13A5 mRNA (PMID 29950665)
- [titanium dioxide co-treated with Azoxymethane co-treated with Dextran Sulfate] results in decreased expression of SLC15A1 mRNA (PMID 29950665)
- [titanium dioxide co-treated with Azoxymethane co-treated with Dextran Sulfate] results in increased expression of SLC15A4 mRNA (PMID 29950665)
- Resveratrol inhibits the reaction [titanium dioxide results in increased expression of SLC16A12 mRNA] (PMID 31298478)
- [titanium dioxide co-treated with Azoxymethane co-treated with Dextran Sulfate] results in decreased expression of SLC16A3 mRNA (PMID 29950665)
- Resveratrol inhibits the reaction [titanium dioxide results in increased expression of SLC16A7 mRNA] (PMID 31298478)
- [titanium dioxide co-treated with Azoxymethane co-treated with Dextran Sulfate] results in decreased expression of SLC16A8 mRNA (PMID 29950665)
- [titanium dioxide co-treated with Azoxymethane co-treated with Dextran Sulfate] results in increased expression of SLC17A5 mRNA (PMID 29950665)
- [titanium dioxide co-treated with Azoxymethane co-treated with Dextran Sulfate] results in decreased expression of SLC17A6 mRNA (PMID 29950665)
- [titanium dioxide co-treated with Azoxymethane co-treated with Dextran Sulfate] results in increased expression of SLC17A8 mRNA (PMID 29950665)
- [titanium dioxide co-treated with Azoxymethane co-treated with Dextran Sulfate] results in increased expression of SLC18A1 mRNA (PMID 29950665)
- [titanium dioxide co-treated with Azoxymethane co-treated with Dextran Sulfate] results in decreased expression of SLC1A2 mRNA (PMID 29950665)
- [titanium dioxide co-treated with Azoxymethane co-treated with Dextran Sulfate] results in decreased expression of SLC1A6 mRNA (PMID 29950665)
- [titanium dioxide co-treated with Azoxymethane co-treated with Dextran Sulfate] results in decreased expression of SLC1A7 mRNA (PMID 29950665)
- [titanium dioxide co-treated with Azoxymethane co-treated with Dextran Sulfate] results in increased expression of SLC22A1 mRNA (PMID 29950665)
- [titanium dioxide co-treated with Azoxymethane co-treated with Dextran Sulfate] results in increased expression of SLC22A18 mRNA (PMID 29950665)
- [titanium dioxide co-treated with Azoxymethane co-treated with Dextran Sulfate] results in increased expression of SLC22A21 mRNA (PMID 29950665)
- [titanium dioxide co-treated with Azoxymethane co-treated with Dextran Sulfate] results in increased expression of SLC22A3 mRNA (PMID 29950665)
- [titanium dioxide co-treated with Azoxymethane co-treated with Dextran Sulfate] affects the expression of SLC22A4 mRNA (PMID 29950665)
- [titanium dioxide co-treated with Azoxymethane co-treated with Dextran Sulfate] results in increased expression of SLC22A5 mRNA (PMID 29950665)
- [titanium dioxide co-treated with Azoxymethane co-treated with Dextran Sulfate] results in increased expression of SLC22A8 mRNA (PMID 29950665)
- [titanium dioxide co-treated with Azoxymethane co-treated with Dextran Sulfate] results in increased expression of SLC25A10 mRNA (PMID 29950665)
- [titanium dioxide co-treated with Azoxymethane co-treated with Dextran Sulfate] results in decreased expression of SLC25A4 mRNA (PMID 29950665)
- [titanium dioxide co-treated with Azoxymethane co-treated with Dextran Sulfate] results in increased expression of SLC26A1 mRNA (PMID 29950665)
- [titanium dioxide co-treated with Azoxymethane co-treated with Dextran Sulfate] results in increased expression of SLC26A2 mRNA (PMID 29950665)
- [titanium dioxide co-treated with Azoxymethane co-treated with Dextran Sulfate] results in increased expression of SLC26A3 mRNA (PMID 29950665)
- [titanium dioxide co-treated with Azoxymethane co-treated with Dextran Sulfate] results in increased expression of SLC26A7 mRNA (PMID 29950665)
- [titanium dioxide co-treated with Azoxymethane co-treated with Dextran Sulfate] results in decreased expression of SLC26A9 mRNA (PMID 29950665)
- [titanium dioxide co-treated with Azoxymethane co-treated with Dextran Sulfate] results in increased expression of SLC27A1 mRNA (PMID 29950665)
- [titanium dioxide co-treated with Azoxymethane co-treated with Dextran Sulfate] results in increased expression of SLC27A4 mRNA (PMID 29950665)
- [titanium dioxide co-treated with Azoxymethane co-treated with Dextran Sulfate] results in decreased expression of SLC28A3 mRNA (PMID 29950665)
- [titanium dioxide co-treated with Azoxymethane co-treated with Dextran Sulfate] results in decreased expression of SLC29A2 mRNA (PMID 29950665)
- [titanium dioxide co-treated with Azoxymethane co-treated with Dextran Sulfate] results in decreased expression of SLC2A12 mRNA (PMID 29950665)
- [titanium dioxide co-treated with Azoxymethane co-treated with Dextran Sulfate] results in decreased expression of SLC2A3 mRNA (PMID 29950665)
- [titanium dioxide co-treated with Azoxymethane co-treated with Dextran Sulfate] results in increased expression of SLC30A1 mRNA (PMID 29950665)
- [titanium dioxide co-treated with Azoxymethane co-treated with Dextran Sulfate] results in decreased expression of SLC30A2 mRNA (PMID 29950665)
- [titanium dioxide co-treated with Azoxymethane co-treated with Dextran Sulfate] results in decreased expression of SLC34A2 mRNA (PMID 29950665)
- [titanium dioxide co-treated with Azoxymethane co-treated with Dextran Sulfate] results in increased expression of SLC35A1 mRNA (PMID 29950665)
- [titanium dioxide co-treated with Azoxymethane co-treated with Dextran Sulfate] results in increased expression of SLC35A3 mRNA (PMID 29950665)
- [titanium dioxide co-treated with Azoxymethane co-treated with Dextran Sulfate] results in increased expression of SLC35D1 mRNA (PMID 29950665)
- [titanium dioxide co-treated with Azoxymethane co-treated with Dextran Sulfate] results in increased expression of SLC35D2 mRNA (PMID 29950665)
- [titanium dioxide co-treated with Azoxymethane co-treated with Dextran Sulfate] results in decreased expression of SLC36A1 mRNA (PMID 29950665)
- [titanium dioxide co-treated with Azoxymethane co-treated with Dextran Sulfate] results in decreased expression of SLC39A10 mRNA (PMID 29950665)
- [titanium dioxide co-treated with Azoxymethane co-treated with Dextran Sulfate] results in decreased expression of SLC39A14 mRNA (PMID 29950665)
- [titanium dioxide co-treated with Azoxymethane co-treated with Dextran Sulfate] results in increased expression of SLC39A4 mRNA (PMID 29950665)
- [titanium dioxide co-treated with Azoxymethane co-treated with Dextran Sulfate] results in increased expression of SLC39A5 mRNA (PMID 29950665)
- [titanium dioxide co-treated with Azoxymethane co-treated with Dextran Sulfate] results in decreased expression of SLC39A6 mRNA (PMID 29950665)
- [titanium dioxide co-treated with Azoxymethane co-treated with Dextran Sulfate] results in increased expression of SLC39A8 mRNA (PMID 29950665)
- [titanium dioxide co-treated with Azoxymethane co-treated with Dextran Sulfate] results in increased expression of SLC3A1 mRNA (PMID 29950665)
- [titanium dioxide co-treated with Azoxymethane co-treated with Dextran Sulfate] results in increased expression of SLC40A1 mRNA (PMID 29950665)
- Resveratrol inhibits the reaction [titanium dioxide results in decreased expression of SLC41A2 mRNA] (PMID 31298478)
- [titanium dioxide co-treated with Azoxymethane co-treated with Dextran Sulfate] results in increased expression of SLC44A3 mRNA (PMID 29950665)
- [titanium dioxide co-treated with Azoxymethane co-treated with Dextran Sulfate] results in increased expression of SLC44A4 mRNA (PMID 29950665)
- [titanium dioxide co-treated with Azoxymethane co-treated with Dextran Sulfate] results in decreased expression of SLC46A1 mRNA (PMID 29950665)
- [titanium dioxide co-treated with Azoxymethane co-treated with Dextran Sulfate] results in increased expression of SLC47A1 mRNA (PMID 29950665)
- [titanium dioxide co-treated with Azoxymethane co-treated with Dextran Sulfate] results in increased expression of SLC47A2 mRNA (PMID 29950665)
- [titanium dioxide co-treated with Azoxymethane co-treated with Dextran Sulfate] results in increased expression of SLC4A1 mRNA (PMID 29950665)
- [titanium dioxide co-treated with Azoxymethane co-treated with Dextran Sulfate] results in increased expression of SLC4A2 mRNA (PMID 29950665)
- [titanium dioxide co-treated with Azoxymethane co-treated with Dextran Sulfate] results in increased expression of SLC4A7 mRNA (PMID 29950665)
- [titanium dioxide co-treated with Azoxymethane co-treated with Dextran Sulfate] results in increased expression of SLC51A mRNA (PMID 29950665)
- [titanium dioxide co-treated with Azoxymethane co-treated with Dextran Sulfate] results in increased expression of SLC51B mRNA (PMID 29950665)
- [titanium dioxide co-treated with Azoxymethane co-treated with Dextran Sulfate] results in increased expression of SLC52A2 mRNA (PMID 29950665)
- [titanium dioxide co-treated with Azoxymethane co-treated with Dextran Sulfate] results in increased expression of SLC5A1 mRNA (PMID 29950665)
- [titanium dioxide co-treated with Azoxymethane co-treated with Dextran Sulfate] results in increased expression of SLC5A11 mRNA (PMID 29950665)
- [titanium dioxide co-treated with Azoxymethane co-treated with Dextran Sulfate] affects the expression of SLC5A3 mRNA (PMID 29950665)
- [titanium dioxide co-treated with Azoxymethane co-treated with Dextran Sulfate] results in increased expression of SLC5A8 mRNA (PMID 29950665)
- [titanium dioxide co-treated with Azoxymethane co-treated with Dextran Sulfate] results in increased expression of SLC5A9 mRNA (PMID 29950665)
- [titanium dioxide co-treated with Azoxymethane co-treated with Dextran Sulfate] results in decreased expression of SLC6A11 mRNA (PMID 29950665)
- [titanium dioxide co-treated with Azoxymethane co-treated with Dextran Sulfate] results in decreased expression of SLC6A12 mRNA (PMID 29950665)
- [titanium dioxide co-treated with Azoxymethane co-treated with Dextran Sulfate] results in increased expression of SLC6A14 mRNA (PMID 29950665)
- [titanium dioxide co-treated with Azoxymethane co-treated with Dextran Sulfate] results in increased expression of SLC6A19 mRNA (PMID 29950665)
- [titanium dioxide co-treated with Azoxymethane co-treated with Dextran Sulfate] results in decreased expression of SLC6A2 mRNA (PMID 29950665)
- [titanium dioxide co-treated with Azoxymethane co-treated with Dextran Sulfate] results in increased expression of SLC6A3 mRNA (PMID 29950665)
- [titanium dioxide co-treated with Azoxymethane co-treated with Dextran Sulfate] results in increased expression of SLC6A6 mRNA (PMID 29950665)
- Resveratrol inhibits the reaction [titanium dioxide results in decreased expression of SLC7A2 mRNA] (PMID 31298478)
- [titanium dioxide co-treated with Azoxymethane co-treated with Dextran Sulfate] results in increased expression of SLC7A5 mRNA (PMID 29950665)
- [titanium dioxide co-treated with Azoxymethane co-treated with Dextran Sulfate] results in decreased expression of SLC7A6 mRNA (PMID 29950665)
- [titanium dioxide co-treated with Azoxymethane co-treated with Dextran Sulfate] results in increased expression of SLC7A9 mRNA (PMID 29950665)
- [titanium dioxide co-treated with Azoxymethane co-treated with Dextran Sulfate] results in increased expression of SLC8A1 mRNA (PMID 29950665)
- [titanium dioxide co-treated with Azoxymethane co-treated with Dextran Sulfate] results in increased expression of SLC8A3 mRNA (PMID 29950665)
- [titanium dioxide co-treated with Azoxymethane co-treated with Dextran Sulfate] results in increased expression of SLC9A2 mRNA (PMID 29950665)
- [titanium dioxide co-treated with Azoxymethane co-treated with Dextran Sulfate] results in increased expression of SLC9A3 mRNA (PMID 29950665)
- [titanium dioxide co-treated with Azoxymethane co-treated with Dextran Sulfate] results in decreased expression of SLC9A7 mRNA (PMID 29950665)
- [titanium dioxide co-treated with Azoxymethane co-treated with Dextran Sulfate] results in decreased expression of SLCO1A1 mRNA (PMID 29950665)
- Resveratrol inhibits the reaction [titanium dioxide results in increased expression of SLCO1A4 mRNA] (PMID 31298478)
- [titanium dioxide co-treated with Azoxymethane co-treated with Dextran Sulfate] results in increased expression of SLCO1A4 mRNA (PMID 29950665)
- [titanium dioxide co-treated with Azoxymethane co-treated with Dextran Sulfate] results in increased expression of SLCO1A6 mRNA (PMID 29950665)
- [titanium dioxide co-treated with Azoxymethane co-treated with Dextran Sulfate] results in increased expression of SLCO2B1 mRNA (PMID 29950665)
- [titanium dioxide co-treated with Azoxymethane co-treated with Dextran Sulfate] results in decreased expression of SLCO3A1 mRNA (PMID 29950665)
- [titanium dioxide co-treated with Azoxymethane co-treated with Dextran Sulfate] results in decreased expression of SMO mRNA (PMID 29950665)
- [titanium dioxide co-treated with Azoxymethane co-treated with Dextran Sulfate] results in decreased expression of SMOX mRNA (PMID 29950665)
- [titanium dioxide co-treated with Azoxymethane co-treated with Dextran Sulfate] results in increased expression of SOX9 mRNA (PMID 29950665)
- [titanium dioxide co-treated with Azoxymethane co-treated with Dextran Sulfate] results in decreased expression of SPARC mRNA (PMID 29950665)
- [titanium dioxide co-treated with Azoxymethane co-treated with Dextran Sulfate] results in decreased expression of SPHK1 mRNA (PMID 29950665)
- [titanium dioxide co-treated with Azoxymethane co-treated with Dextran Sulfate] results in decreased expression of SPN mRNA (PMID 29950665)
- [titanium dioxide co-treated with Azoxymethane co-treated with Dextran Sulfate] results in decreased expression of SRD5A2 mRNA (PMID 29950665)
- [titanium dioxide co-treated with Azoxymethane co-treated with Dextran Sulfate] results in increased expression of SRGAP3 mRNA (PMID 29950665)
- [titanium dioxide co-treated with Azoxymethane co-treated with Dextran Sulfate] results in increased expression of SSTR1 mRNA (PMID 29950665)
- [titanium dioxide co-treated with Azoxymethane co-treated with Dextran Sulfate] affects the expression of ST3GAL3 mRNA (PMID 29950665)
- [titanium dioxide co-treated with Azoxymethane co-treated with Dextran Sulfate] results in decreased expression of ST3GAL6 mRNA (PMID 29950665)
- [titanium dioxide co-treated with Azoxymethane co-treated with Dextran Sulfate] results in increased expression of STARD5 mRNA (PMID 29950665)
- [titanium dioxide co-treated with Azoxymethane co-treated with Dextran Sulfate] results in decreased expression of STEAP1 mRNA (PMID 29950665)
- [titanium dioxide co-treated with Azoxymethane co-treated with Dextran Sulfate] results in decreased expression of STEAP2 mRNA (PMID 29950665)
- Resveratrol promotes the reaction [titanium dioxide results in increased expression of STEAP4 mRNA] (PMID 31298478)
- [titanium dioxide co-treated with Azoxymethane co-treated with Dextran Sulfate] results in increased expression of STIM1 mRNA (PMID 29950665)
- Resveratrol inhibits the reaction [titanium dioxide results in increased expression of STT3B mRNA] (PMID 31298478)
- [titanium dioxide co-treated with Azoxymethane co-treated with Dextran Sulfate] results in decreased expression of STX1A mRNA (PMID 29950665)
- [titanium dioxide co-treated with Azoxymethane co-treated with Dextran Sulfate] results in increased expression of SUCLG2 mRNA (PMID 29950665)
- [titanium dioxide co-treated with Azoxymethane co-treated with Dextran Sulfate] results in increased expression of SULT1A1 mRNA (PMID 29950665)
- [titanium dioxide co-treated with Azoxymethane co-treated with Dextran Sulfate] results in increased expression of SULT1B1 mRNA (PMID 29950665)
- [titanium dioxide co-treated with Azoxymethane co-treated with Dextran Sulfate] results in increased expression of SULT1C2 mRNA (PMID 29950665)
- Resveratrol inhibits the reaction [titanium dioxide results in decreased expression of SULT2A8 mRNA] (PMID 31298478)
- Resveratrol inhibits the reaction [titanium dioxide results in increased expression of SYVN1 mRNA] (PMID 31298478)
- [titanium dioxide co-treated with Azoxymethane co-treated with Dextran Sulfate] results in decreased expression of TAAR4 mRNA (PMID 29950665)
- [titanium dioxide co-treated with Azoxymethane co-treated with Dextran Sulfate] results in increased expression of TAAR5 mRNA (PMID 29950665)
- [titanium dioxide co-treated with Azoxymethane co-treated with Dextran Sulfate] results in decreased expression of TAAR7B mRNA (PMID 29950665)
- [titanium dioxide co-treated with Azoxymethane co-treated with Dextran Sulfate] results in decreased expression of TAAR7F mRNA (PMID 29950665)
- [titanium dioxide co-treated with Azoxymethane co-treated with Dextran Sulfate] results in decreased expression of TAC1 mRNA (PMID 29950665)
- [titanium dioxide co-treated with Azoxymethane co-treated with Dextran Sulfate] results in decreased expression of TACR1 mRNA (PMID 29950665)
- [titanium dioxide co-treated with Azoxymethane co-treated with Dextran Sulfate] results in increased expression of TACR2 mRNA (PMID 29950665)
- [titanium dioxide co-treated with Azoxymethane co-treated with Dextran Sulfate] results in decreased expression of TAGAP mRNA (PMID 29950665)
- [titanium dioxide co-treated with Azoxymethane co-treated with Dextran Sulfate] results in decreased expression of TAP1 mRNA (PMID 29950665)
- [titanium dioxide co-treated with Azoxymethane co-treated with Dextran Sulfate] affects the expression of TAS1R2 mRNA (PMID 29950665)
- [titanium dioxide co-treated with Azoxymethane co-treated with Dextran Sulfate] results in increased expression of TAS1R3 mRNA (PMID 29950665)
- [titanium dioxide co-treated with Azoxymethane co-treated with Dextran Sulfate] results in decreased expression of TAS2R103 mRNA (PMID 29950665)
- [titanium dioxide co-treated with Azoxymethane co-treated with Dextran Sulfate] results in increased expression of TAS2R109 mRNA (PMID 29950665)
- [titanium dioxide co-treated with Azoxymethane co-treated with Dextran Sulfate] results in decreased expression of TAS2R118 mRNA (PMID 29950665)
- [titanium dioxide co-treated with Azoxymethane co-treated with Dextran Sulfate] results in increased expression of TAS2R131 mRNA (PMID 29950665)
- [titanium dioxide co-treated with Azoxymethane co-treated with Dextran Sulfate] results in decreased expression of TAS2R137 mRNA (PMID 29950665)
- Resveratrol inhibits the reaction [titanium dioxide results in increased expression of TBCCD1 mRNA] (PMID 31298478)
- [titanium dioxide co-treated with Azoxymethane co-treated with Dextran Sulfate] results in decreased expression of TBXAS1 mRNA (PMID 29950665)
- [titanium dioxide co-treated with Azoxymethane co-treated with Dextran Sulfate] results in decreased expression of TCAP mRNA (PMID 29950665)
- Acetylcysteine inhibits the reaction [titanium dioxide results in increased expression of TGFB1 mRNA] (PMID 25406100)
- pimagedine inhibits the reaction [titanium dioxide results in increased expression of TGFB1 mRNA] (PMID 25406100)
- [titanium dioxide co-treated with Azoxymethane co-treated with Dextran Sulfate] results in decreased expression of TGFB3 mRNA (PMID 29950665)
- [titanium dioxide co-treated with Azoxymethane co-treated with Dextran Sulfate] results in decreased expression of THBD mRNA (PMID 29950665)
- [titanium dioxide co-treated with Azoxymethane co-treated with Dextran Sulfate] results in decreased expression of THBS1 mRNA (PMID 29950665)
- [titanium dioxide co-treated with Azoxymethane co-treated with Dextran Sulfate] results in decreased expression of THBS4 mRNA (PMID 29950665)
- [titanium dioxide co-treated with Azoxymethane co-treated with Dextran Sulfate] results in decreased expression of TIMP1 mRNA (PMID 29950665)
- [titanium dioxide co-treated with Azoxymethane co-treated with Dextran Sulfate] results in decreased expression of TIMP2 mRNA (PMID 29950665)
- [titanium dioxide co-treated with Azoxymethane co-treated with Dextran Sulfate] results in decreased expression of TIMP3 mRNA (PMID 29950665)
- [titanium dioxide co-treated with Azoxymethane co-treated with Dextran Sulfate] results in decreased expression of TLL1 mRNA (PMID 29950665)
- [titanium dioxide co-treated with Azoxymethane co-treated with Dextran Sulfate] results in decreased expression of TLN1 mRNA (PMID 29950665)
- [titanium dioxide co-treated with Azoxymethane co-treated with Dextran Sulfate] results in decreased expression of TLR4 mRNA (PMID 29950665)
- [titanium dioxide co-treated with Azoxymethane co-treated with Dextran Sulfate] results in decreased expression of TLR7 mRNA (PMID 29950665)
- Resveratrol inhibits the reaction [titanium dioxide results in decreased expression of TMT1A mRNA] (PMID 31298478)
- Acetylcysteine inhibits the reaction [titanium dioxide results in increased expression of TNF mRNA] (PMID 25406100)
- pimagedine inhibits the reaction [titanium dioxide results in increased expression of TNF mRNA] (PMID 25406100)
- [titanium dioxide co-treated with Silicon Dioxide] results in increased expression of TNF protein (PMID 19875681)
- titanium dioxide results in increased expression of and results in increased secretion of TNF protein (PMID 28606428)
